Relations between molecules in a Homo sapiens pathway from Biofactoid.
These relations were computed from reaction records, so a cited paper may support only one of the underlying steps.

Found in complexes with one another: ABI2, BRK1, CYFIP1, NCKAP1, WASF1 [PMID 9463375, 15070726].
ABI2 interacts with RAC1 [PMID 19363480, 31871319].
BRK1 interacts with RAC1 [PMID 12181570, 19363480, 31871319].
CYFIP1 interacts with RAC1 [PMID 9417078, 19363480, 21107423, 31871319].
NCKAP1 interacts with RAC1 [PMID 9148763, 12181570, 19363480, 21107423, 31871319].
RAC1 interacts with WASF1 [PMID 9843499, 12181570, 19363480, 31871319].

Genes (6): ABI2, BRK1, CYFIP1, NCKAP1, RAC1, WASF1

Pathway: Arf GTPase activates the WAVE regulatory complex through a distinct binding site.